Equation: 4-hydroxyphenylacetate + FADH2 + O2 = 3,4-dihydroxyphenylacetate + FAD + H2O + H(+)
Left side:
- 4-hydroxyphenylacetate: CHEBI:48999; formula C8H7O3, charge -1; SMILES O=C([O-])Cc1ccc(O)cc1
- FADH2 [FADH2(2−)]: CHEBI:58307; formula C27H33N9O15P2, charge -2; SMILES Cc1cc2c(cc1C)N(C[C@H](O)[C@H](O)[C@H](O)COP(=O)([O-])OP(=O)([O-])OC[C@H]1O[C@@H](n3cnc4c(N)ncnc43)[C@H](O)[C@@H]1O)c1[nH]c(=O)[nH]c(=O)c1N2
- O2 [dioxygen]: CHEBI:15379; formula O2, charge 0; SMILES O=O
Right side:
- 3,4-dihydroxyphenylacetate [(3,4-dihydroxyphenyl)acetate]: CHEBI:17612; formula C8H7O4, charge -1; SMILES O=C([O-])Cc1ccc(O)c(O)c1
- FAD [FAD(3−)]: CHEBI:57692; formula C27H30N9O15P2, charge -3; SMILES Cc1cc2nc3c(=O)[n-]c(=O)nc-3n(C[C@H](O)[C@H](O)[C@H](O)COP(=O)([O-])OP(=O)([O-])OC[C@H]3O[C@@H](n4cnc5c(N)ncnc54)[C@H](O)[C@@H]3O)c2cc1C
- H2O [water]: CHEBI:15377; formula H2O, charge 0; SMILES O
- H(+) [hydron]: CHEBI:15378; formula H, charge 1; SMILES [H+]
Reaction SMILES (left to right): O=C([O-])CC1=CC=C(O)C=C1.CC1=CC2=C(C=C1C)N(C[C@H](O)[C@H](O)[C@H](O)COP(=O)([O-])OP(=O)([O-])OC[C@H]1O[C@@H](N3C=NC4=C3N=CN=C4N)[C@H](O)[C@@H]1O)C1=C(N2)C(=O)NC(=O)N1.O=O>>O=C([O-])CC1=CC(O)=C(O)C=C1.CC1=CC2=C(C=C1C)N(C[C@H](O)[C@H](O)[C@H](O)COP(=O)([O-])OP(=O)([O-])OC[C@H]1O[C@@H](N3C=NC4=C3N=CN=C4N)[C@H](O)[C@@H]1O)C1=NC(=O)[N-]C(=O)C1=N2.[H]O[H].[H+]
Status: approved, chemically balanced.

Enzymes curated in Swiss-Prot (8 proteins, 8 organisms):
- Acinetobacter baumannii: C2-hpah (Q6Q272; experimental; PMID:11683878, PMID:15451173, PMID:16627482)
- Escherichia coli: hpaB (Q57160; experimental; PMID:10653707)
- Geobacillus thermodenitrificans (strain NG80-2): hpaH (A4IT51; experimental; PMID:19942660)
- Pseudomonas aeruginosa (strain ATCC 15692 / DSM 22644 / CIP 104116 / JCM 14847 / LMG 12228 / 1C / PRS 101 / PAO1): hpaB (Q9HWT7; experimental; PMID:20000468, PMID:23666444)
- Thermus thermophilus (strain ATCC 27634 / DSM 579 / HB8): TTHA0960 (Q5SJP8; experimental; PMID:17804419)
- Bacillus subtilis (strain 168): yoaI (C0SPC0)
- Geobacillus sp. (strain PA-9): hpaH (Q4L1M7)
- Klebsiella oxytoca: hpaB (Q48440)

Literature: PMID:15451173, PMID:16627482, PMID:12809507, PMID:10653707, PMID:19942660, PMID:11683878, PMID:17804419, PMID:8077235

Enzyme classification: EC 1.14.14.9, 4-hydroxyphenylacetate 3-monooxygenase
Gene Ontology function: GO:0052881 4-hydroxyphenylacetate 3-monooxygenase activity
Cross-references: MetaCyc RXN-8505
Rhea entry RHEA:30595.
